Reactions with no subsystem in Azotobacter vinelandii (part 3 of 9)
Subsystem of Tec-Campos2020 - Azotobacter vinelandii DJ metabolism (BioModels MODEL2204190001), a genome-scale metabolic model of Azotobacter vinelandii. It holds 1336 reactions and 902 genes.

- ATP + L-Glutamine + H2O + N2-Formyl-N1-(5-phospho-D-ribosyl)glycinamide => 2-(Formamido)-N1-(5-phospho-D-ribosyl)acetamidine + H+ + ADP + Phosphate + L-Glutamate in the cytosol. Phosphoribosylformylglycinamidine synthase (EC 6.3.5.3), encoded by Avin_39660.
- 2-(Formamido)-N1-(5-phospho-D-ribosyl)acetamidine + ATP => 2 H+ + ADP + 5-amino-1-(5-phospho-D-ribosyl)imidazole + Phosphate in the cytosol. Phosphoribosylaminoimidazole synthase (EC 6.3.3.1), encoded by Avin_36890.
- 5-amino-1-(5-phospho-D-ribosyl)imidazole + ATP + Bicarbonate => H+ + ADP + Phosphate + 5-phosphoribosyl-5-carboxyaminoimidazole in the cytosol. Phosphoribosylaminoimidazole carboxylase (EC 6.3.4.18), encoded by Avin_01200.
- 5-amino-1-(5-phospho-D-ribosyl)imidazole-4-carboxylate <=> 5-phosphoribosyl-5-carboxyaminoimidazole in the cytosol. Phosphoribosylaminoimidazole carboxylase (mutase rxn) (EC 5.4.99.18), encoded by Avin_01190.
- NAD+ + 5-amino-1-(5-phospho-D-ribosyl)imidazole + H2O => 3 H+ + 4-Amino-2-methyl-5-phosphomethylpyrimidine + NADH + 2 Formate in the cytosol. 4-amino-2-methyl-5-phosphomethylpyrimidine synthetase, encoded by Avin_44600.
- 4-Amino-2-methyl-5-phosphomethylpyrimidine + ATP => ADP + 2-Methyl-4-amino-5-hydroxymethylpyrimidine diphosphate in the cytosol. Phosphomethylpyrimidine kinase (EC 2.7.4.7), encoded by Avin_09280.
- H+ + 2-Methyl-4-amino-5-hydroxymethylpyrimidine diphosphate + 4-Methyl-5-(2-phosphoethyl)-thiazole => Diphosphate + Thiamin monophosphate in the cytosol. Thiamine-phosphate diphosphorylase (EC 2.5.1.3), encoded by Avin_09270.
- ATP + Thiamin monophosphate => Thiamine diphosphate + ADP in the cytosol. Thiamine-phosphate kinase (EC 2.7.4.16), encoded by Avin_06770.
- H+ + Formate => Hydrogen + CO2 in the cytosol. Formate-hydrogen lyase, encoded by Avin_03810 and Avin_03820 and Avin_03830 and Avin_03840. Closed in the default model.
- Oxalate + Formyl-CoA(4-) <=> Oxalyl-CoA + Formate in the cytosol. Formyl-CoA Transferase (EC 2.8.3.16), encoded by Avin_24890.
- H+ + Oxalyl-CoA => Formyl-CoA(4-) + CO2 in the cytosol. Oxalyl-CoA decarboxylase (EC 4.1.1.8), encoded by Avin_33050 or Avin_43350.
- 2-(Formamido)-N1-(5-phospho-D-ribosyl)acetamidine + ATP => 2 H+ + ADP + 5-amino-1-(5-phospho-D-ribosyl)imidazole + Phosphate in the cytosol. Phosphoribosylformylglycinamidine cyclo-ligase (EC 6.3.3.1), encoded by Avin_36830.
- ATP + L-Glutamate => ADP + L-Glutamate 5-phosphate in the cytosol. Glutamate 5-kinase (EC 2.7.2.11), encoded by Avin_40760.
- H+ + NADPH + L-Glutamate 5-phosphate => Phosphate + NADP+ + L-Glutamate 5-semialdehyde in the cytosol. Glutamate-5-semialdehyde dehydrogenase (EC 1.2.1.41), encoded by Avin_08350.
- L-Glutamate 5-semialdehyde => H+ + 1-Pyrroline-5-carboxylate + H2O in the cytosol. L-glutamate 5-semialdehyde dehydratase (spontaneous), no gene assigned.
- NAD+ + 1-Pyrroline-5-carboxylate + 2 H2O => H+ + L-Glutamate + NADH in the cytosol. 1-pyrroline-5-carboxylate dehydrogenase (EC 1.2.1.88, 1.5.1.12), encoded by Avin_13950.
- L-Cysteine + ATP + L-Glutamate => H+ + ADP + Phosphate + Gamma-L-Glutamyl-L-cysteine in the cytosol. Gamma-glutamylcysteine synthetase (EC 6.3.2.2), encoded by Avin_05020.
- ATP + Glycine + Gamma-L-Glutamyl-L-cysteine => H+ + Reduced glutathione + ADP + Phosphate in the cytosol. Glutathione synthetase (EC 6.3.2.3), encoded by Avin_03170.
- H+ + NADPH + Oxidized glutathione <=> 2 Reduced glutathione + NADP+ in the cytosol. Glutathione oxidoreductase (EC 1.8.1.7), encoded by Avin_25010.
- Reduced glutathione + Methylglyoxal => (R)-S-Lactoylglutathione in the cytosol. Lactoylglutathione lyase (EC 4.4.1.5), encoded by Avin_19190.
- (R)-S-Lactoylglutathione + H2O => H+ + Reduced glutathione + D-Lactate in the cytosol. Hydroxyacylglutathione hydrolase (EC 3.1.2.6), encoded by Avin_29620.
- 2 Reduced glutathione + Glutaredoxin (oxidized) => Glutaredoxin (reduced) + Oxidized glutathione in the cytosol. Glutaredoxin reductase (EC 1.8.4.2), encoded by Avin_14040 or Avin_51040.
- Glutaredoxin (reduced) + CDP => H2O + DCDP + Glutaredoxin (oxidized) in the cytosol. Ribonucleoside-diphosphate reductase (CDP) (glutaredoxin), encoded by (Avin_04690 and Avin_14040) or Avin_51040.
- Glutaredoxin (reduced) + UDP => DUDP + H2O + Glutaredoxin (oxidized) in the cytosol. Ribonucleoside-diphosphate reductase (UDP) (glutaredoxin), encoded by (Avin_04690 and Avin_14040) or Avin_51040.
- ATP + DUDP <=> DUTP + ADP in the cytosol. Nucleoside-diphosphate kinase (ATP:dUDP) (EC 2.7.4.6), encoded by Avin_39280 or Avin_40330.
- DUTP + H2O => H+ + Diphosphate + DUMP in the cytosol. DUTP diphosphatase (EC 3.6.1.-, 3.6.1.23, 3.6.1.9), encoded by Avin_02920.
- 5,10-Methylenetetrahydrofolate + DUMP => DTMP + 7,8-Dihydrofolate in the cytosol. Thymidylate synthase (EC 2.1.1.45), encoded by Avin_48170.
- H+ + NADPH + 7,8-Dihydrofolate <=> 5,6,7,8-Tetrahydrofolate + NADP+ in the cytosol. Dihydrofolate reductase (EC 1.5.1.3), encoded by Avin_10270 or Avin_48110.
- L-Serine + 5,6,7,8-Tetrahydrofolate <=> 5,10-Methylenetetrahydrofolate + H2O + Glycine in the cytosol. Glycine hydroxymethyltransferase, reversible (EC 2.1.2.1), encoded by Avin_40970.
- NAD+ + 5,6,7,8-Tetrahydrofolate + Glycine => Ammonium + 5,10-Methylenetetrahydrofolate + NADH + CO2 in the cytosol. Glycine Cleavage System (EC 1.4.4.2, 1.8.1.4, 2.1.2.10), encoded by (Avin_47270 and Avin_26020) or (Avin_47260 and Avin_29750 and Avin_47280).
- H+ + 5,10-Methylenetetrahydrofolate + NADH => NAD+ + 5-Methyltetrahydrofolate in the cytosol. 5,10-methylenetetrahydrofolate reductase (NADH) (EC 1.5.1.20), encoded by Avin_03550.
- NADP+ + 5,10-Methylenetetrahydrofolate <=> 5,10-Methenyltetrahydrofolate + NADPH in the cytosol. Methylenetetrahydrofolate dehydrogenase (NADP) (EC 1.5.1.5), encoded by Avin_23540.
- H2O + 5,10-Methenyltetrahydrofolate <=> H+ + 10-Formyltetrahydrofolate in the cytosol. Methenyltetrahydrofolate cyclohydrolase (EC 1.5.1.15, 3.5.4.9), encoded by Avin_23540.
- 10-Formyltetrahydrofolate + H2O => H+ + 5,6,7,8-Tetrahydrofolate + Formate in the cytosol. Formyltetrahydrofolate deformylase (EC 3.5.1.10), encoded by Avin_38280.
- 10-Formyltetrahydrofolate + 5-Amino-1-(5-Phospho-D-ribosyl)imidazole-4-carboxamide <=> 5,6,7,8-Tetrahydrofolate + 5-Formamido-1-(5-phospho-D-ribosyl)imidazole-4-carboxamide in the cytosol. Phosphoribosylaminoimidazolecarboxamide formyltransferase (EC 2.1.2.3), encoded by Avin_06890.
- IMP + H2O <=> 5-Formamido-1-(5-phospho-D-ribosyl)imidazole-4-carboxamide in the cytosol. IMP cyclohydrolase (EC 2.1.2.3, 3.5.4.10), encoded by Avin_06890.
- ATP + 5,6,7,8-Tetrahydrofolate + L-Glutamate <=> H+ + ADP + Phosphate + Tetrahydrofolyl Glu 2 in the cytosol. TetrahydrofolateL glutamate gamma ligase  ADP forming (EC 6.3.2.17), encoded by Avin_34150.
- 10-Formyltetrahydrofolate + L-Methionyl-tRNA (Met) => H+ + 5,6,7,8-Tetrahydrofolate + N-Formylmethionyl-tRNA in the cytosol. Methionyl-tRNA formyltransferase (EC 2.1.2.9), encoded by Avin_00160.
- 10-Formyltetrahydrofolate + ATP + L-Glutamate => ADP + Phosphate + 10-Formyltetrahydrofolyl L-glutamate in the cytosol. 10-Formyltetrahydrofolate:L-glutamate ligase (ADP-forming) (EC 6.3.2.17), encoded by Avin_34150.
- H2O + 5,10-Methenyltetrahydrofolate => H+ + 5-Formyltetrahydrofolate in the cytosol. Tetrahydrofolate aminomethyltransferase (EC 2.1.2.10), encoded by Avin_40970.
- H+ + 5,10-Methylenetetrahydrofolate + NADPH => 5-Methyltetrahydrofolate + NADP+ in the cytosol. 5, 10 methylenetetrahydrofolate reductase NADPH (EC 1.5.1.20), encoded by Avin_03550.
- ATP + Glycine + 5-Phospho-beta-D-ribosylamine <=> H+ + ADP + Phosphate + N1-(5-Phospho-D-ribosyl)glycinamide in the cytosol. Phosphoribosylglycinamide synthase (EC 6.3.4.13), encoded by Avin_06880.
- ATP + Glycine + TRNA(Gly) => Diphosphate + AMP + Glycyl-tRNA(Gly) in the cytosol. Glycyl-tRNA synthetase (EC 6.1.1.14), encoded by Avin_00100 and Avin_00110.
- H+ + Glycine + Lipoylprotein => CO2 + S Aminomethyldihydrolipoylprotein in the cytosol. Glycine-cleavage complex (EC 1.4.4.2), encoded by Avin_47260 and Avin_47270 and Avin_26020.
- DTMP + H2O => Phosphate + Thymidine in the cytosol. 5'-nucleotidase (dTMP) (EC 3.1.3.35, 3.1.3.5, 3.1.3.89), encoded by Avin_38710.
- ATP + DTMP <=> ADP + DTDP in the cytosol. DTMP kinase (EC 2.7.4.12, 2.7.4.13, 2.7.4.9), encoded by Avin_14970.
- ATP + DTDP <=> ADP + DTTP in the cytosol. Nucleoside-diphosphate kinase (ATP:dTDP) (EC 2.7.4.6), encoded by Avin_39280 or Avin_40330.
- H+ + DTTP + D-Glucose 1-phosphate => Diphosphate + DTDPglucose in the cytosol. Glucose-1-phosphate thymidylyltransferase (EC 2.7.7.24), encoded by Avin_15940.
- DTDPglucose => DTDP-4-dehydro-6-deoxy-D-glucose + H2O in the cytosol. DTDPglucose 4,6-dehydratase (EC 4.2.1.46), encoded by Avin_15920 or Avin_15920.
- DTDP-4-dehydro-6-deoxy-D-glucose => DTDP-4-dehydro-6-deoxy-L-mannose in the cytosol. DTDP-4-dehydrorhamnose 3,5-epimerase (EC 5.1.3.13), encoded by Avin_15950.
- H+ + DTDP-4-dehydro-6-deoxy-L-mannose + NADPH => NADP+ + DTDP-L-rhamnose in the cytosol. DTDP-4-dehydrorhamnose reductase (EC 1.1.1.133), encoded by Avin_15930.
- DTTP + H2O => H+ + DTMP + Diphosphate in the cytosol. Nucleoside triphosphate pyrophosphorylase (dttp) (EC 3.6.1.19, 3.6.1.9), encoded by Avin_36950 or Avin_12680.
- Phosphoenolpyruvate + H+ + DTDP => DTTP + Pyruvate in the cytosol. RE2954, encoded by Avin_22190 or Avin_27240 or Avin_38410 or Avin_43370 or Avin_49990 or Avin_51330.
- NAD+ + Pyruvate + CoA => Acetyl-CoA + NADH + CO2 in the cytosol. Pyruvate dehydrogenase (EC 1.2.1, 1.2.1.51, 1.2.4.1), encoded by Avin_44910 and Avin_29750 and Avin_44900.
- L-Serine + Acetyl-CoA <=> O-Acetyl-L-serine + CoA in the cytosol. Serine O-acetyltransferase (EC 2.3.1.30), encoded by Avin_01650 or Avin_40420 or Avin_20980.
- Hydrogen sulfide + O-Acetyl-L-serine => H+ + Acetate + L-Cysteine in the cytosol. Cysteine synthase (EC 2.5.1.47, 2.5.1.65), encoded by Avin_32850 or Avin_37080.
- L-Cysteine + H2O => Hydrogen sulfide + Ammonium + Pyruvate in the cytosol. Cysteine Desulfhydrase (EC 4.4.1.1, 4.4.1.28, 4.4.1.8), encoded by Avin_21510.
- 2 O2 + Hydrogen sulfide => 2 H+ + Sulfate in the cytosol. Hydrogen sulfide oxidation, no gene assigned.
- ATP + H2O + Sulfate + GTP => Phosphate + GDP + Diphosphate + Adenosine 5'-phosphosulfate in the cytosol. Sulfate adenyltransferase (EC 2.7.7.4), encoded by Avin_12970 and Avin_12980.
- ATP + Adenosine 5'-phosphosulfate => H+ + ADP + 3'-Phosphoadenylyl sulfate in the cytosol. Adenylyl-sulfate kinase (EC 2.7.1.25), encoded by Avin_00500 or Avin_12980 or Avin_16180 or Avin_24694.
- 3'-Phosphoadenylyl sulfate + Reduced thioredoxin => 2 H+ + Sulfite + Oxidized thioredoxin + Adenosine 3',5'-bisphosphate in the cytosol. Phosphoadenylyl-sulfate reductase (thioredoxin) (EC 1.8.4.8), encoded by (Avin_45140 and Avin_23150) or (Avin_47420 and Avin_23150) or (Avin_34850 and Avin_23150).
- Adenosine 3',5'-bisphosphate + H2O => Phosphate + AMP in the cytosol. 3',5'-bisphosphate nucleotidase (EC 3.1.3.7, 3.1.3.97), encoded by Avin_05500.
- 5 H+ + Sulfite + 3 NADPH => Hydrogen sulfide + 3 NADP+ + 3 H2O in the cytosol. Sulfite reductase (NADPH2) (EC 1.8.1.2), encoded by Avin_27520 and Avin_12440.
- Reduced thioredoxin + Adenosine 5'-phosphosulfate <=> 2 H+ + Sulfite + Oxidized thioredoxin + AMP in the cytosol. Adenosine 5'-phosphosulfate reductase; (EC 1.8.4.10), encoded by Avin_23150.
- 3'-Phosphoadenylyl sulfate + Glutaredoxin (reduced) => 2 H+ + Sulfite + Adenosine 3',5'-bisphosphate + Glutaredoxin (oxidized) in the cytosol. Phosphoadenylyl-sulfate reductase (glutaredoxin) (EC 1.8.4.8), encoded by (Avin_04690 and Avin_23150) or (Avin_51040 and Avin_23150).
- 3'-Phosphoadenylyl sulfate + H2O => Phosphate + Adenosine 5'-phosphosulfate in the cytosol. 3'-Phospho-5'-adenylyl sulfate 3'-phosphohydrolase (EC 3.1.3.7), encoded by Avin_05500.
- NAD+ + D-Lactate <=> H+ + Pyruvate + NADH in the cytosol. D-lactate dehydrogenase (EC 1.1.1.28), encoded by Avin_07010.
- 2-dehydro-3-deoxy-D-arabinonate <=> Pyruvate + Glycolaldehyde in the cytosol. 2-dehydro-3-deoxy-D-arabinonate Aldolase, encoded by Avin_15680 or Avin_27210 or Avin_34260 or Avin_05600.
- NAD+ + H2O + Glycolaldehyde => 2 H+ + Glycolate + NADH in the cytosol. Glycolaldehyde dehydrogenase (EC 1.2.1.21), encoded by Avin_09240.
- Glycolate + Ubiquinone-8 => Glyoxylate + Ubiquinol-8 in the cytosol. Glycolate oxidase, encoded by Avin_43330 and Avin_43320 and Avin_43310.
- H+ + Glyoxylate + NADH => Glycolate + NAD+ in the cytosol. Glycolate dehydrogenase (NAD) (EC 1.1.1.26, 1.1.1.29, 1.1.1.79), encoded by Avin_05260 or Avin_26910 or Avin_30550.
- Glycolate + 2-Demethylmenaquinone 8 => Glyoxylate + 2-Demethylmenaquinol 8 in the cytosol. Glycolate oxidase, encoded by Avin_43330 and Avin_43320 and Avin_43310.
- Fumarate + 2-Demethylmenaquinol 8 => 2-Demethylmenaquinone 8 + Succinate in the cytosol. Fumarate reductase (EC 1.3.99.1), encoded by Avin_20220 and Avin_20240 and Avin_20340 and Avin_30250.
- H+ + 2-Demethylmenaquinone 8 + NADH => NAD+ + 2-Demethylmenaquinol 8 in the cytosol. NADH dehydrogenase (demethylmenaquinone-8 & 0 protons), encoded by Avin_12000 or Avin_00380 or Avin_36830.
- S-Adenosyl-L-methionine + 2-Demethylmenaquinol 8 => H+ + S-Adenosyl-L-homocysteine + Menaquinol 8 in the cytosol. S-adenosylmethione:2-demthylmenaquinole methyltransferase (menaquinone 8) (EC 2.1.1.163), encoded by Avin_45410.
- S-Adenosyl-L-homocysteine + H2O => S-Ribosyl-L-homocysteine + Adenine in the cytosol. S-adenosylhomocysteine nucleosidase (EC 3.2.2.9), encoded by Avin_15770.
- S-Ribosyl-L-homocysteine => 4,5-dihydroxy-2,3-pentanedione + L-Homocysteine in the cytosol. S-ribosylhomocysteine cleavage enzyme (EC 4.4.1.21), encoded by Avin_43750.
- 4,5-dihydroxy-2,3-pentanedione => (2R,4S)-2-methyl-2,4-dihydroxydihydrofuran-3-one in the cytosol. 4,5-dihydroxy-2,3-pentanedione cyclization (spontaneous), no gene assigned.
- (2R,4S)-2-methyl-2,4-dihydroxydihydrofuran-3-one + H2O => (2R,4S)-2-methyl-2,3,3,4-tetrahydroxytetrahydrofuran in the cytosol. (2R,4S)-2-methyl-2,3,3,4-tetrahydroxytetrahydrofuran synthesis (spontaneous), no gene assigned.
- S-Adenosyl-L-homocysteine + H2O <=> Adenosine + L-Homocysteine in the cytosol. Adenosylhomocysteinase (EC 3.3.1.1), encoded by Avin_03570.
- H+ + Adenosine + H2O => Ammonium + Inosine in the cytosol. Adenosine deaminase (EC 3.5.4.4), encoded by Avin_22210.
- ATP + Adenosine => H+ + ADP + AMP in the cytosol. Adenosine kinase (EC 2.7.1.20, 2.7.1.74), encoded by Avin_39280.
- H2O + Se-Adenosylselenohomocysteine <=> H+ + Adenosine + Selenohomocysteine in the cytosol. Se-Adenosylselenohomocysteine hydrolase (EC 3.3.1.1), encoded by Avin_03570.
- L-Serine + L-Homocysteine => L-Cystathionine + H2O in the cytosol. Cystathionine beta synthase (EC 4.2.1.22), encoded by Avin_32850.
- L-Cystathionine + H2O => Ammonium + L-Cysteine + 2-Oxobutanoate in the cytosol. Cystathionine g lyase (EC 4.4.1.1), encoded by Avin_43850.
- 2-Oxobutanoate + Hydroxy ethyl Thiamin diphosphate => Thiamine diphosphate + (S)-2-Aceto-2-hydroxybutanoate in the cytosol. Isoleucine biosynthesi step i, encoded by Avin_42520 and Avin_42510.
- NAD+ + 2-Oxobutanoate + CoA => Propanoyl-CoA + NADH + CO2 in the cytosol. 2-Oxobutanoate dehydrogenase, cytosolic, encoded by Avin_10770 and Avin_10780 and Avin_10790 and Avin_36580 and Avin_29770 and Avin_29750.
- Propanoyl-CoA + NADP+ <=> H+ + NADPH + Propenoyl-CoA in the cytosol. Propanoyl-CoA:NADP+ 2-oxidoreductase (EC 1.3.1.-, 1.3.1.84), encoded by Avin_18460 or Avin_24770.
- 3-Hydroxypropionyl-CoA <=> H2O + Propenoyl-CoA in the cytosol. 3-Hydroxypropionyl-CoA hydro-lyase (EC 4.2.1.116, 4.2.1.17), encoded by Avin_10710.
- Acetyl-CoA + Propanoyl-CoA <=> CoA + 3-Ocopentanoyl-CoA in the cytosol. Acetyl-CoA C-acyltransferase (3-oxovaleryl-CoA), encoded by Avin_07370 or Avin_16380 or Avin_23640 or Avin_38200 or Avin_51560 or Avin_14260 or Avin_14450.
- H+ + NADH + 3-Ocopentanoyl-CoA <=> NAD+ + 3-Hydroxypentoyl-CoA in the cytosol. 3-hydroxyacyl-CoA dehydrogenase (3-hydroxyacyl-CoA dehydrogenase (3-oxovaleryl-CoA)), encoded by Avin_25220 or Avin_25220 or Avin_25220 or Avin_25220.
- 3-Hydroxypentoyl-CoA <=> H2O + Pent-2-enoyl-CoA in the cytosol. 3-hydroxyacyl-CoA dehydratase (3-hydroxypentanoyl-CoA), encoded by Avin_10710.
- FAD + Pentanoyl-CoA <=> FADH2 + Pent-2-enoyl-CoA in the cytosol. Acyl-CoA dehydrogenase (pentanoyl-CoA), encoded by Avin_10680 or Avin_49560.
- NAD+ + 2 Hydroxybutyrate <=> H+ + 2-Oxobutanoate + NADH in the cytosol. 2 HydroxybutyrateNAD oxidoreductase (EC 1.1.1.27), no gene assigned.
- L-Cysteine + SufSE sulfur acceptor complex => SufSE with bound sulfur + L-Alanine in the cytosol. SUF Cysteine desulfuration, encoded by Avin_16690 or Avin_21000 or (Avin_39100 and Avin_39110).
- L-Alanine <=> D-Alanine in the cytosol. Alanine racemase (EC 5.1.1.1), encoded by Avin_47960 or Avin_47960.
- H2O + D-Alanine + FAD => FADH2 + Ammonium + Pyruvate in the cytosol. D-Amino acid dehydrogenase (EC 1.4.99.1), encoded by Avin_47980.
- 2-dehydro-3-deoxy-L-rhamnonate <=> L-Lactaldehyde + Pyruvate in the cytosol. 2-keto-3-deoxy-L-rhamnonate aldolase, encoded by Avin_09230 or Avin_46590.
- H+ + L-Lactaldehyde + NADPH => NADP+ + (S)-Propane-1,2-diol in the cytosol. Lacaldehyde reductase (S-propane-1,2-diol forming), encoded by Avin_32390 or Avin_35470.
- ATP + Bicarbonate + Pyruvate => H+ + ADP + Phosphate + Oxaloacetate in the cytosol. Pyruvate carboxylase (EC 6.4.1.1), encoded by Avin_02050 or Avin_06950 or Avin_49520.
- H+ + Oxaloacetate => Pyruvate + CO2 in the cytosol. Oxaloacetate decarboxylase (EC 1.1.1.38, 1.1.1.40, 4.1.1.3), encoded by Avin_15720 or Avin_27250 or Avin_34340.
- Phosphate + ATP + Pyruvate => Phosphoenolpyruvate + H+ + Diphosphate + AMP in the cytosol. Pyruvate,phosphate dikinase. (EC 2.7.9.1), encoded by Avin_17850.
- Phosphoenolpyruvate + H+ + UDP => UTP + Pyruvate in the cytosol. Pyruvate kinase(2) (EC 2.7.1.40), encoded by Avin_22190 or Avin_27240 or Avin_38410 or Avin_43370 or Avin_49990 or Avin_51330.
- H+ + N-Acetyl-D-glucosamine 1-phosphate + UTP => Diphosphate + UDP-N-acetyl-D-glucosamine in the cytosol. UDP-N-acetylglucosamine diphosphorylase (EC 2.7.7.23), encoded by Avin_51790.
- UDP-N-acetyl-D-glucosamine + Undecaprenyl-diphospho-N-acetylmuramoyl-L-alanyl-gamma-D-glutamyl-L-lysyl-D-alanyl-D-alanine => H+ + UDP + Undecaprenyl-diphospho-N-acetylmuramoyl-(N-acetylglucosamine)-L-alanyl-gamma-D-glutamyl-L-lysyl-D-alanyl-D-alanine in the cytosol. UDP-N-acetylglucosamine-N-acetylmuramyl-(pentapeptide)pyrophosphoryl-undecaprenol N-acetylglucosamine transferase (EC 2.4.1.227), encoded by Avin_13220.
- UDP-N-acetyl-D-glucosamine => UDP-N-acetyl-D-galactosamine in the cytosol. UDP-N-acetylglucosamine 4-epimerase (EC 5.1.3.2, 5.1.3.7), encoded by Avin_44630.
- H+ + N-Acetyl-D-glucosamine 1-phosphate + UTP <=> Diphosphate + UDP-N-acetyl-D-galactosamine in the cytosol. UDP N acetylglucosamine diphosphorylase (EC 2.7.7.23), encoded by Avin_51740.
- ATP + UDP <=> ADP + UTP in the cytosol. Nucleoside-diphosphate kinase (ATP:UDP) (EC 2.7.4.6), encoded by Avin_39280 or Avin_40330.
- ATP + UTP + L-Glutamine + H2O => 2 H+ + CTP + ADP + Phosphate + L-Glutamate in the cytosol. CTP synthase (glutamine) (EC 6.3.4.2), encoded by Avin_38810.
- ATP + CDP <=> CTP + ADP in the cytosol. Nucleoside-diphosphate kinase (ATP:CDP) (EC 2.7.4.6), encoded by Avin_40330 or Avin_39280.
- CTP + H2O => H+ + Diphosphate + CMP in the cytosol. Nucleoside triphosphate pyrophosphorylase (ctp) (EC 3.6.1.65, 3.6.1.8, 3.6.1.9), encoded by Avin_36950.
- CTP + H2O => H+ + Phosphate + CDP in the cytosol. Nucleoside-triphosphatase (CTP) (EC 3.6.1.15, 3.6.1.5), encoded by Avin_07460.
- ATP + CMP <=> ADP + CDP in the cytosol. Cytidylate kinase (CMP) (EC 2.7.4.14, 2.7.4.25), encoded by Avin_15860.
- Phosphoenolpyruvate + H+ + CDP => CTP + Pyruvate in the cytosol. Pyruvate kinase(4) (EC 2.7.1.40), encoded by Avin_22190 or Avin_27240 or Avin_38410 or Avin_43370 or Avin_49990 or Avin_51330.
- H+ + 1,2-dihexadecanoyl-sn-glycerol 3-phosphate + CTP => Diphosphate + CDP-1,2-dihexadecanoylglycerol in the cytosol. CDP-diacylglycerol synthetase (n-C16:0) (EC 2.7.7.41), encoded by Avin_38940.
- Glycerol 3-phosphate + CDP-1,2-dihexadecanoylglycerol => H+ + Phosphatidylglycerophosphate (dihexadecanoyl, n-C16:0) + CMP in the cytosol. Phosphatidylglycerol synthase (n-C16:0) (EC 2.7.8.5), encoded by Avin_25050.
- Phosphatidylglycerophosphate (dihexadecanoyl, n-C16:0) + H2O => Phosphate + Phosphatidylglycerol (dihexadecanoyl, n-C16:0) in the cytosol. Phosphatidylglycerol phosphate phosphatase (n-C16:0) (EC 3.1.3.27), encoded by Avin_06780.
- L-Serine + CDP-1,2-dihexadecanoylglycerol => H+ + Phosphatidylserine (dihexadecanoyl, n-C16:0) + CMP in the cytosol. Phosphatidylserine syntase (n-C16:0) (EC 2.7.8.8), encoded by Avin_24820.
- H+ + Phosphatidylserine (dihexadecanoyl, n-C16:0) => Phosphatidylethanolamine (dihexadecanoyl, n-C16:0) + CO2 in the cytosol. Phosphatidylserine decarboxylase (n-C16:0) (EC 4.1.1.65), encoded by Avin_07440.
- H+ + CTP + 1,2-dihexadec-9-enoyl-sn-glycerol 3-phosphate => CDP-1,2-dihexadec-9-enoylglycerol + Diphosphate in the cytosol. CDP-diacylglycerol synthetase (n-C16:1) (EC 2.7.7.41), encoded by Avin_38940.
- CDP-1,2-dihexadec-9-enoylglycerol + L-Serine => H+ + Phosphatidylserine (dihexadec-9-enoyl, n-C16:1) + CMP in the cytosol. Phosphatidylserine syntase (n-C16:1) (EC 2.7.8.8), encoded by Avin_24820.
- H+ + Phosphatidylserine (dihexadec-9-enoyl, n-C16:1) => Phosphatidylethanolamine (dihexadec-9enoyl, n-C16:1) + CO2 in the cytosol. Phosphatidylserine decarboxylase (n-C16:1) (EC 4.1.1.65), encoded by Avin_07440.
- 2 S-Adenosyl-L-methionine + Phosphatidylethanolamine (dihexadec-9enoyl, n-C16:1) => 2 H+ + Cyclopropane phosphatidylethanolamine (dihexadec-9,10-cyclo-anoyl, n-C16:0 cyclo) + 2 S-Adenosyl-L-homocysteine in the cytosol. Cyclopropane fatty acid synthase (Phosphatidylethanolamine, n-C16:0) (EC 2.1.1.79), encoded by Avin_27490.
- CDP-1,2-dihexadec-9-enoylglycerol + Glycerol 3-phosphate => H+ + Phosphatidylglycerophosphate (dihexadec-9-enoyl, n-C16:1) + CMP in the cytosol. Phosphatidylglycerol synthase (n-C16:1) (EC 2.7.8.5), encoded by Avin_25050.
- Phosphatidylglycerophosphate (dihexadec-9-enoyl, n-C16:1) + H2O => Phosphatidylglycerol (dihexadec-9-enoyl, n-C16:1) + Phosphate in the cytosol. Phosphatidylglycerol phosphate phosphatase (n-C16:1) (EC 3.1.3.27), encoded by Avin_06780.
- 2 S-Adenosyl-L-methionine + Phosphatidylglycerol (dihexadec-9-enoyl, n-C16:1) => 2 H+ + 2 S-Adenosyl-L-homocysteine + Cyclopropane phosphatidylglycerol (dihexadec-9,10-cyclo-anoyl, n-C16:0 cyclo) in the cytosol. Cyclopropane fatty acid synthase (Phosphatidylglycerol, n-C16:0) (EC 2.1.1.79), encoded by Avin_27490.
- H+ + 1,2-dioctadec-11-enoyl-sn-glycerol 3-phosphate + CTP => Diphosphate + CDP-1,2-dioctadec-11-enoylglycerol in the cytosol. CDP-diacylglycerol synthetase (n-C18:1) (EC 2.7.7.41), encoded by Avin_38940.
- Glycerol 3-phosphate + CDP-1,2-dioctadec-11-enoylglycerol => H+ + CMP + Phosphatidylglycerophosphate (dioctadec-11-enoyl, n-C18:1) in the cytosol. Phosphatidylglycerol synthase (n-C18:1) (EC 2.7.8.5), encoded by Avin_25050.
- H2O + Phosphatidylglycerophosphate (dioctadec-11-enoyl, n-C18:1) => Phosphate + Phosphatidylglycerol (dioctadec-11-enoyl, n-C18:1) in the cytosol. Phosphatidylglycerol phosphate phosphatase (n-C18:1) (EC 3.1.3.27), encoded by Avin_06780.
- 2 S-Adenosyl-L-methionine + Phosphatidylglycerol (dioctadec-11-enoyl, n-C18:1) => 2 H+ + 2 S-Adenosyl-L-homocysteine + Cyclopropane phosphatidylglycerol (dioctadec-11,12-cyclo-anoyl, n-C18:0 cyclo) in the cytosol. Cyclopropane fatty acid synthase (Phosphatidylglycerol, n-C18:0) (EC 2.1.1.79), encoded by Avin_27490.
- L-Serine + CDP-1,2-dioctadec-11-enoylglycerol => H+ + Phosphatidylserine (dioctadec-11-enoyl, n-C18:1) + CMP in the cytosol. Phosphatidylserine syntase (n-C18:1) (EC 2.7.8.8), encoded by Avin_42490.
- H+ + Phosphatidylserine (dioctadec-11-enoyl, n-C18:1) => Phosphatidylethanolamine (dioctadec-11-enoyl, n-C18:1) + CO2 in the cytosol. Phosphatidylserine decarboxylase (n-C18:1) (EC 4.1.1.65), encoded by Avin_07440.
- 2 S-Adenosyl-L-methionine + Phosphatidylethanolamine (dioctadec-11-enoyl, n-C18:1) => 2 H+ + 2 S-Adenosyl-L-homocysteine + Cyclopropane phosphatidylethanolamine (dioctadec-11,12-cyclo-anoyl, n-C18:0 cyclo) in the cytosol. Cyclopropane fatty acid synthase (Phosphatidylethanolamine, n-C18:0) (EC 2.1.1.79), encoded by Avin_27490.
- H+ + CTP + 1,2-ditetradecanoyl-sn-glycerol 3-phosphate => CDP-1,2-ditetradecanoylglycerol + Diphosphate in the cytosol. CDP-diacylglycerol synthetase (n-C14:0) (EC 2.7.7.41), encoded by Avin_38940.
- Glycerol 3-phosphate + CDP-1,2-ditetradecanoylglycerol => H+ + Phosphatidylglycerophosphate (ditetradecanoyl, n-C14:0) + CMP in the cytosol. Phosphatidylglycerol synthase (n-C14:0), encoded by Avin_25050.
- Phosphatidylglycerophosphate (ditetradecanoyl, n-C14:0) + H2O => Phosphate + Phosphatidylglycerol (ditetradecanoyl, n-C14:0) in the cytosol. Phosphatidylglycerol phosphate phosphatase (n-C14:0), encoded by Avin_06780.
- L-Serine + CDP-1,2-ditetradecanoylglycerol => H+ + Phosphatidylserine (ditetradecanoyl, n-C14:0) + CMP in the cytosol. Phosphatidylserine syntase (n-C14:0), encoded by Avin_42490.
- H+ + Phosphatidylserine (ditetradecanoyl, n-C14:0) => Phosphatidylethanolamine (ditetradecanoyl, n-C14:0) + CO2 in the cytosol. Phosphatidylserine decarboxylase (n-C14:0), encoded by Avin_07440.
- H+ + CTP + 1,2-dioctadecanoyl-sn-glycerol 3-phosphate => CDP-1,2-dioctadecanoylglycerol + Diphosphate in the cytosol. CDP-diacylglycerol synthetase (n-C18:0) (EC 2.7.7.41), encoded by Avin_38940.
- Glycerol 3-phosphate + CDP-1,2-dioctadecanoylglycerol => H+ + CMP + Phosphatidylglycerophosphate (dioctadecanoyl, n-C18:0) in the cytosol. Phosphatidylglycerol synthase (n-C18:0) (EC 2.7.8.5), encoded by Avin_25050.
- H2O + Phosphatidylglycerophosphate (dioctadecanoyl, n-C18:0) => Phosphate + Phosphatidylglycerol (dioctadecanoyl, n-C18:0) in the cytosol. Phosphatidylglycerol phosphate phosphatase (n-C18:0) (EC 3.1.3.27), encoded by Avin_06780.
- L-Serine + CDP-1,2-dioctadecanoylglycerol => H+ + Phosphatidylserine (dioctadecanoyl, n-C18:0) + CMP in the cytosol. Phosphatidylserine syntase (n-C18:0) (EC 2.7.8.8), encoded by Avin_42490.
- H+ + Phosphatidylserine (dioctadecanoyl, n-C18:0) => Phosphatidylethanolamine (dioctadecanoyl, n-C18:0) + CO2 in the cytosol. Phosphatidylserine decarboxylase (n-C18:0) (EC 4.1.1.65), encoded by Avin_07440.
- H+ + 1,2-ditetradec-7-enoyl-sn-glycerol 3-phosphate + CTP => CDP-1,2-ditetradec-7-enoylglycerol + Diphosphate in the cytosol. CDP-diacylglycerol synthetase (n-C14:1) (EC 2.7.7.41), encoded by Avin_38940.
- Glycerol 3-phosphate + CDP-1,2-ditetradec-7-enoylglycerol => H+ + Phosphatidylglycerophosphate (ditetradec-7-enoyl, n-C14:1) + CMP in the cytosol. Phosphatidylglycerol synthase (n-C14:1), encoded by Avin_25050.
- Phosphatidylglycerophosphate (ditetradec-7-enoyl, n-C14:1) + H2O => Phosphate + Phosphatidylglycerol (ditetradec-7-enoyl, n-C14:1) in the cytosol. Phosphatidylglycerol phosphate phosphatase (n-C14:1), encoded by Avin_06780.
- L-Serine + CDP-1,2-ditetradec-7-enoylglycerol => H+ + CMP + Phosphatidylserine (ditetradec-7-enoyl, n-C14:1) in the cytosol. Phosphatidylserine syntase (n-C14:1), encoded by Avin_42490.
- H+ + Phosphatidylserine (ditetradec-7-enoyl, n-C14:1) => Phosphatidylethanolamine (ditetradec-7-enoyl, n-C14:1) + CO2 in the cytosol. Phosphatidylserine decarboxylase (n-C14:1), encoded by Avin_07440.
- H+ + CTP + 1,2-didodecanoyl-sn-glycerol 3-phosphate => CDP-1,2-didodecanoylglycerol + Diphosphate in the cytosol. CDP-diacylglycerol synthetase (n-C12:0) (EC 2.7.7.41), encoded by Avin_38940.